One subsystem of iLB1027_lipid, a genome-scale metabolic model of Phaeodactylum tricornutum CCAP 1055/1: 1121 reactions and 6 genes (part 7 of 11).

633. Phospholipid: diacylglycerol acyltransferase (14:0/20:5(5Z,8Z,11Z,14Z,17Z)/16:0)
   1,2-Diacyl-sn-glycerol(14:0/20:5(5Z,8Z,11Z,14Z,17Z)) + Phosphatidylethanolamine(22:6(4Z,7Z,10Z,13Z,16Z,19Z)/16:0) -> 1-22:6(4Z,7Z,10Z,13Z,16Z,19Z)-2-lysophosphatidylethanolamine + Triacylglycerol (14:0/20:5(5Z,8Z,11Z,14Z,17Z)/16:0)  (cytosol)
   Genes: PHATRDRAFT_49702

634. Phospholipid: diacylglycerol acyltransferase (16:1(9Z)/20:4(5Z,8Z,11Z,14Z)/16:1(9Z))
   1,2-Diacyl-sn-glycerol(16:1(9Z)/20:4(5Z,8Z,11Z,14Z)) + Phosphatidylethanolamine(22:6(4Z,7Z,10Z,13Z,16Z,19Z)/16:1(9Z)) -> 1-22:6(4Z,7Z,10Z,13Z,16Z,19Z)-2-lysophosphatidylethanolamine + Triacylglycerol (16:1(9Z)/20:4(5Z,8Z,11Z,14Z)/16:1(9Z))  (cytosol)
   Genes: PHATRDRAFT_49702

635. Phospholipid: diacylglycerol acyltransferase (16:1(9Z)/20:4(5Z,8Z,11Z,14Z)/16:1(9Z))
   1,2-Diacyl-sn-glycerol(16:1(9Z)/20:4(5Z,8Z,11Z,14Z)) + Phosphatidylethanolamine(18:2(9Z,12Z)/16:1(9Z)) -> 1-18:2(9Z,12Z)-2-lysophosphatidylethanolamine + Triacylglycerol (16:1(9Z)/20:4(5Z,8Z,11Z,14Z)/16:1(9Z))  (cytosol)
   Genes: PHATRDRAFT_49702

636. Phospholipid: diacylglycerol acyltransferase (16:0/16:1(9Z)/16:0)
   1,2-Diacyl-sn-glycerol(16:0/16:1(9Z)) + Phosphatidylcholine(14:0/16:0) -> 1-14:0-2-lysophosphatidylcholine + Triacylglycerol (16:0/16:1(9Z)/16:0)  (cytosol)
   Genes: PHATRDRAFT_49702

637. Phospholipid: diacylglycerol acyltransferase (16:0/16:1(9Z)/16:0)
   1,2-Diacyl-sn-glycerol(16:0/16:1(9Z)) + Phosphatidylcholine(16:0/16:0) -> 1-16:0-2-lysophosphatidylcholine + Triacylglycerol (16:0/16:1(9Z)/16:0)  (cytosol)
   Genes: PHATRDRAFT_49702

638. Phospholipid: diacylglycerol acyltransferase (14:0/20:5(5Z,8Z,11Z,14Z,17Z)/16:0)
   1,2-Diacyl-sn-glycerol(14:0/20:5(5Z,8Z,11Z,14Z,17Z)) + Phosphatidylethanolamine(18:2(9Z,12Z)/16:0) -> 1-18:2(9Z,12Z)-2-lysophosphatidylethanolamine + Triacylglycerol (14:0/20:5(5Z,8Z,11Z,14Z,17Z)/16:0)  (cytosol)
   Genes: PHATRDRAFT_49702

639. Phospholipid: diacylglycerol acyltransferase (22:6(4Z,7Z,10Z,13Z,16Z,19Z)/20:5(5Z,8Z,11Z,14Z,17Z)/20:4(5Z,8Z,11Z,14Z))
   1,2-Diacyl-sn-glycerol(22:6(4Z,7Z,10Z,13Z,16Z,19Z)/20:5(5Z,8Z,11Z,14Z,17Z)) + Phosphatidylethanolamine(20:5(5Z,8Z,11Z,14Z,17Z)/20:4(5Z,8Z,11Z,14Z)) -> 1-20:5(5Z,8Z,11Z,14Z,17Z)-2-lysophosphatidylethanolamine + Triacylglycerol (22:6(4Z,7Z,10Z,13Z,16Z,19Z)/20:5(5Z,8Z,11Z,14Z,17Z)/20:4(5Z,8Z,11Z,14Z))  (cytosol)
   Genes: PHATRDRAFT_49702

640. Phospholipid: diacylglycerol acyltransferase (16:0/16:1(9Z)/16:0)
   1,2-Diacyl-sn-glycerol(16:0/16:1(9Z)) + Phosphatidylcholine(16:1(9Z)/16:0) -> 1-16:1(9Z)-2-lysophosphatidylcholine + Triacylglycerol (16:0/16:1(9Z)/16:0)  (cytosol)
   Genes: PHATRDRAFT_49702

641. Phospholipid: diacylglycerol acyltransferase (16:0/16:1(9Z)/16:0)
   1,2-Diacyl-sn-glycerol(16:0/16:1(9Z)) + Phosphatidylcholine(18:0/16:0) -> 1-18:0-2-lysophosphatidylcholine + Triacylglycerol (16:0/16:1(9Z)/16:0)  (cytosol)
   Genes: PHATRDRAFT_49702

642. Phospholipid: diacylglycerol acyltransferase (16:0/16:1(9Z)/16:0)
   1,2-Diacyl-sn-glycerol(16:0/16:1(9Z)) + Phosphatidylcholine(18:1(9Z)/16:0) -> 1-18:1(9Z)-2-lysophosphatidylcholine + Triacylglycerol (16:0/16:1(9Z)/16:0)  (cytosol)
   Genes: PHATRDRAFT_49702

643. Phospholipid: diacylglycerol acyltransferase (22:6(4Z,7Z,10Z,13Z,16Z,19Z)/20:5(5Z,8Z,11Z,14Z,17Z)/20:4(5Z,8Z,11Z,14Z))
   1,2-Diacyl-sn-glycerol(22:6(4Z,7Z,10Z,13Z,16Z,19Z)/20:5(5Z,8Z,11Z,14Z,17Z)) + Phosphatidylethanolamine(22:6(4Z,7Z,10Z,13Z,16Z,19Z)/20:4(5Z,8Z,11Z,14Z)) -> 1-22:6(4Z,7Z,10Z,13Z,16Z,19Z)-2-lysophosphatidylethanolamine + Triacylglycerol (22:6(4Z,7Z,10Z,13Z,16Z,19Z)/20:5(5Z,8Z,11Z,14Z,17Z)/20:4(5Z,8Z,11Z,14Z))  (cytosol)
   Genes: PHATRDRAFT_49702

644. Phospholipid: diacylglycerol acyltransferase (16:0/16:1(9Z)/16:0)
   1,2-Diacyl-sn-glycerol(16:0/16:1(9Z)) + Phosphatidylcholine(20:5(5Z,8Z,11Z,14Z,17Z)/16:0) -> 1-20:5(5Z,8Z,11Z,14Z,17Z)-2-lysophosphatidylcholine + Triacylglycerol (16:0/16:1(9Z)/16:0)  (cytosol)
   Genes: PHATRDRAFT_49702

645. Phospholipid: diacylglycerol acyltransferase (22:6(4Z,7Z,10Z,13Z,16Z,19Z)/20:5(5Z,8Z,11Z,14Z,17Z)/22:6(4Z,7Z,10Z,13Z,16Z,19Z))
   1,2-Diacyl-sn-glycerol(22:6(4Z,7Z,10Z,13Z,16Z,19Z)/20:5(5Z,8Z,11Z,14Z,17Z)) + Phosphatidylcholine(14:0/22:6(4Z,7Z,10Z,13Z,16Z,19Z)) -> 1-14:0-2-lysophosphatidylcholine + Triacylglycerol (22:6(4Z,7Z,10Z,13Z,16Z,19Z)/20:5(5Z,8Z,11Z,14Z,17Z)/22:6(4Z,7Z,10Z,13Z,16Z,19Z))  (cytosol)
   Genes: PHATRDRAFT_49702

646. Phospholipid: diacylglycerol acyltransferase (16:0/16:1(9Z)/16:0)
   1,2-Diacyl-sn-glycerol(16:0/16:1(9Z)) + Phosphatidylcholine(22:6(4Z,7Z,10Z,13Z,16Z,19Z)/16:0) -> 1-22:6(4Z,7Z,10Z,13Z,16Z,19Z)-2-lysophosphatidylcholine + Triacylglycerol (16:0/16:1(9Z)/16:0)  (cytosol)
   Genes: PHATRDRAFT_49702

647. Phospholipid: diacylglycerol acyltransferase (16:1(9Z)/14:0/16:1(9Z))
   1,2-Diacyl-sn-glycerol(16:1(9Z)/14:0) + Phosphatidylethanolamine(20:5(5Z,8Z,11Z,14Z,17Z)/16:1(9Z)) -> 1-20:5(5Z,8Z,11Z,14Z,17Z)-2-lysophosphatidylethanolamine + Triacylglycerol (16:1(9Z)/14:0/16:1(9Z))  (cytosol)
   Genes: PHATRDRAFT_49702

648. Phospholipid: diacylglycerol acyltransferase (16:1(9Z)/14:0/16:1(9Z))
   1,2-Diacyl-sn-glycerol(16:1(9Z)/14:0) + Phosphatidylethanolamine(22:6(4Z,7Z,10Z,13Z,16Z,19Z)/16:1(9Z)) -> 1-22:6(4Z,7Z,10Z,13Z,16Z,19Z)-2-lysophosphatidylethanolamine + Triacylglycerol (16:1(9Z)/14:0/16:1(9Z))  (cytosol)
   Genes: PHATRDRAFT_49702

649. Phospholipid: diacylglycerol acyltransferase (16:1(9Z)/14:0/16:1(9Z))
   1,2-Diacyl-sn-glycerol(16:1(9Z)/14:0) + Phosphatidylethanolamine(18:2(9Z,12Z)/16:1(9Z)) -> 1-18:2(9Z,12Z)-2-lysophosphatidylethanolamine + Triacylglycerol (16:1(9Z)/14:0/16:1(9Z))  (cytosol)
   Genes: PHATRDRAFT_49702

650. Phospholipid: diacylglycerol acyltransferase (16:1(9Z)/20:5(5Z,8Z,11Z,14Z,17Z)/18:3(6Z,9Z,12Z))
   1,2-Diacyl-sn-glycerol(16:1(9Z)/20:5(5Z,8Z,11Z,14Z,17Z)) + Phosphatidylcholine(14:0/18:3(6Z,9Z,12Z)) -> 1-14:0-2-lysophosphatidylcholine + Triacylglycerol (16:1(9Z)/20:5(5Z,8Z,11Z,14Z,17Z)/18:3(6Z,9Z,12Z))  (cytosol)
   Genes: PHATRDRAFT_49702

651. Phospholipid: diacylglycerol acyltransferase (16:1(9Z)/20:5(5Z,8Z,11Z,14Z,17Z)/18:3(6Z,9Z,12Z))
   1,2-Diacyl-sn-glycerol(16:1(9Z)/20:5(5Z,8Z,11Z,14Z,17Z)) + Phosphatidylcholine(16:0/18:3(6Z,9Z,12Z)) -> 1-16:0-2-lysophosphatidylcholine + Triacylglycerol (16:1(9Z)/20:5(5Z,8Z,11Z,14Z,17Z)/18:3(6Z,9Z,12Z))  (cytosol)
   Genes: PHATRDRAFT_49702

652. Phospholipid: diacylglycerol acyltransferase (16:1(9Z)/20:5(5Z,8Z,11Z,14Z,17Z)/18:3(6Z,9Z,12Z))
   1,2-Diacyl-sn-glycerol(16:1(9Z)/20:5(5Z,8Z,11Z,14Z,17Z)) + Phosphatidylcholine(16:1(9Z)/18:3(6Z,9Z,12Z)) -> 1-16:1(9Z)-2-lysophosphatidylcholine + Triacylglycerol (16:1(9Z)/20:5(5Z,8Z,11Z,14Z,17Z)/18:3(6Z,9Z,12Z))  (cytosol)
   Genes: PHATRDRAFT_49702

653. Phospholipid: diacylglycerol acyltransferase (16:1(9Z)/20:5(5Z,8Z,11Z,14Z,17Z)/18:3(6Z,9Z,12Z))
   1,2-Diacyl-sn-glycerol(16:1(9Z)/20:5(5Z,8Z,11Z,14Z,17Z)) + Phosphatidylcholine(18:0/18:3(6Z,9Z,12Z)) -> 1-18:0-2-lysophosphatidylcholine + Triacylglycerol (16:1(9Z)/20:5(5Z,8Z,11Z,14Z,17Z)/18:3(6Z,9Z,12Z))  (cytosol)
   Genes: PHATRDRAFT_49702

654. Phospholipid: diacylglycerol acyltransferase (16:1(9Z)/20:5(5Z,8Z,11Z,14Z,17Z)/18:3(6Z,9Z,12Z))
   1,2-Diacyl-sn-glycerol(16:1(9Z)/20:5(5Z,8Z,11Z,14Z,17Z)) + Phosphatidylcholine(18:2(9Z,12Z)/18:3(6Z,9Z,12Z)) -> 1-18:2(9Z,12Z)-2-lysophosphatidylcholine + Triacylglycerol (16:1(9Z)/20:5(5Z,8Z,11Z,14Z,17Z)/18:3(6Z,9Z,12Z))  (cytosol)
   Genes: PHATRDRAFT_49702

655. Phospholipid: diacylglycerol acyltransferase (16:1(9Z)/20:5(5Z,8Z,11Z,14Z,17Z)/18:3(6Z,9Z,12Z))
   1,2-Diacyl-sn-glycerol(16:1(9Z)/20:5(5Z,8Z,11Z,14Z,17Z)) + Phosphatidylcholine(18:1(9Z)/18:3(6Z,9Z,12Z)) -> 1-18:1(9Z)-2-lysophosphatidylcholine + Triacylglycerol (16:1(9Z)/20:5(5Z,8Z,11Z,14Z,17Z)/18:3(6Z,9Z,12Z))  (cytosol)
   Genes: PHATRDRAFT_49702

656. Phospholipid: diacylglycerol acyltransferase (16:0/16:1(9Z)/16:0)
   1,2-Diacyl-sn-glycerol(16:0/16:1(9Z)) + Phosphatidylcholine(18:2(9Z,12Z)/16:0) -> 1-18:2(9Z,12Z)-2-lysophosphatidylcholine + Triacylglycerol (16:0/16:1(9Z)/16:0)  (cytosol)
   Genes: PHATRDRAFT_49702

657. Phospholipid: diacylglycerol acyltransferase (16:0/16:1(9Z)/16:0)
   1,2-Diacyl-sn-glycerol(16:0/16:1(9Z)) + Phosphatidylethanolamine(14:0/16:0) -> 1-Acyl-sn-glycero-3-phosphoethanolamine (n-C14:0) + Triacylglycerol (16:0/16:1(9Z)/16:0)  (cytosol)
   Genes: PHATRDRAFT_49702

658. Phospholipid: diacylglycerol acyltransferase (16:0/16:1(9Z)/16:0)
   1,2-Diacyl-sn-glycerol(16:0/16:1(9Z)) + Phosphatidylethanolamine (dihexadecanoyl, n-C16:0) -> 1-Acyl-sn-glycero-3-phosphoethanolamine (n-C16:0) + Triacylglycerol (16:0/16:1(9Z)/16:0)  (cytosol)
   Genes: PHATRDRAFT_49702

659. Phospholipid: diacylglycerol acyltransferase (16:0/16:1(9Z)/16:0)
   1,2-Diacyl-sn-glycerol(16:0/16:1(9Z)) + Phosphatidylethanolamine(16:1(9Z)/16:0) -> 1-Acyl-sn-glycero-3-phosphoethanolamine (n-C16:1) + Triacylglycerol (16:0/16:1(9Z)/16:0)  (cytosol)
   Genes: PHATRDRAFT_49702

660. Phospholipid: diacylglycerol acyltransferase (16:0/16:1(9Z)/16:0)
   1,2-Diacyl-sn-glycerol(16:0/16:1(9Z)) + Phosphatidylethanolamine(18:0/16:0) -> 1-Acyl-sn-glycero-3-phosphoethanolamine (n-C18:0) + Triacylglycerol (16:0/16:1(9Z)/16:0)  (cytosol)
   Genes: PHATRDRAFT_49702

661. Phospholipid: diacylglycerol acyltransferase (16:0/16:1(9Z)/16:0)
   1,2-Diacyl-sn-glycerol(16:0/16:1(9Z)) + Phosphatidylethanolamine(18:1(9Z)/16:0) -> 1-Acyl-sn-glycero-3-phosphoethanolamine (n-C18:1) + Triacylglycerol (16:0/16:1(9Z)/16:0)  (cytosol)
   Genes: PHATRDRAFT_49702

662. Phospholipid: diacylglycerol acyltransferase (16:0/16:1(9Z)/16:0)
   1,2-Diacyl-sn-glycerol(16:0/16:1(9Z)) + Phosphatidylethanolamine(20:5(5Z,8Z,11Z,14Z,17Z)/16:0) -> 1-20:5(5Z,8Z,11Z,14Z,17Z)-2-lysophosphatidylethanolamine + Triacylglycerol (16:0/16:1(9Z)/16:0)  (cytosol)
   Genes: PHATRDRAFT_49702

663. Phospholipid: diacylglycerol acyltransferase (16:0/16:1(9Z)/16:0)
   1,2-Diacyl-sn-glycerol(16:0/16:1(9Z)) + Phosphatidylethanolamine(22:6(4Z,7Z,10Z,13Z,16Z,19Z)/16:0) -> 1-22:6(4Z,7Z,10Z,13Z,16Z,19Z)-2-lysophosphatidylethanolamine + Triacylglycerol (16:0/16:1(9Z)/16:0)  (cytosol)
   Genes: PHATRDRAFT_49702

664. Phospholipid: diacylglycerol acyltransferase (16:1(9Z)/20:5(5Z,8Z,11Z,14Z,17Z)/18:3(6Z,9Z,12Z))
   1,2-Diacyl-sn-glycerol(16:1(9Z)/20:5(5Z,8Z,11Z,14Z,17Z)) + Phosphatidylcholine(20:5(5Z,8Z,11Z,14Z,17Z)/18:3(6Z,9Z,12Z)) -> 1-20:5(5Z,8Z,11Z,14Z,17Z)-2-lysophosphatidylcholine + Triacylglycerol (16:1(9Z)/20:5(5Z,8Z,11Z,14Z,17Z)/18:3(6Z,9Z,12Z))  (cytosol)
   Genes: PHATRDRAFT_49702

665. Phospholipid: diacylglycerol acyltransferase (16:0/16:1(9Z)/16:0)
   1,2-Diacyl-sn-glycerol(16:0/16:1(9Z)) + Phosphatidylethanolamine(18:2(9Z,12Z)/16:0) -> 1-18:2(9Z,12Z)-2-lysophosphatidylethanolamine + Triacylglycerol (16:0/16:1(9Z)/16:0)  (cytosol)
   Genes: PHATRDRAFT_49702

666. Phospholipid: diacylglycerol acyltransferase (16:1(9Z)/20:5(5Z,8Z,11Z,14Z,17Z)/18:3(6Z,9Z,12Z))
   1,2-Diacyl-sn-glycerol(16:1(9Z)/20:5(5Z,8Z,11Z,14Z,17Z)) + Phosphatidylcholine(22:6(4Z,7Z,10Z,13Z,16Z,19Z)/18:3(6Z,9Z,12Z)) -> 1-22:6(4Z,7Z,10Z,13Z,16Z,19Z)-2-lysophosphatidylcholine + Triacylglycerol (16:1(9Z)/20:5(5Z,8Z,11Z,14Z,17Z)/18:3(6Z,9Z,12Z))  (cytosol)
   Genes: PHATRDRAFT_49702

667. Phospholipid: diacylglycerol acyltransferase (22:6(4Z,7Z,10Z,13Z,16Z,19Z)/20:5(5Z,8Z,11Z,14Z,17Z)/22:6(4Z,7Z,10Z,13Z,16Z,19Z))
   1,2-Diacyl-sn-glycerol(22:6(4Z,7Z,10Z,13Z,16Z,19Z)/20:5(5Z,8Z,11Z,14Z,17Z)) + Phosphatidylcholine(16:0/22:6(4Z,7Z,10Z,13Z,16Z,19Z)) -> 1-16:0-2-lysophosphatidylcholine + Triacylglycerol (22:6(4Z,7Z,10Z,13Z,16Z,19Z)/20:5(5Z,8Z,11Z,14Z,17Z)/22:6(4Z,7Z,10Z,13Z,16Z,19Z))  (cytosol)
   Genes: PHATRDRAFT_49702

668. Phospholipid: diacylglycerol acyltransferase (16:1(9Z)/20:5(5Z,8Z,11Z,14Z,17Z)/18:3(6Z,9Z,12Z))
   1,2-Diacyl-sn-glycerol(16:1(9Z)/20:5(5Z,8Z,11Z,14Z,17Z)) + Phosphatidylethanolamine(14:0/18:3(6Z,9Z,12Z)) -> 1-Acyl-sn-glycero-3-phosphoethanolamine (n-C14:0) + Triacylglycerol (16:1(9Z)/20:5(5Z,8Z,11Z,14Z,17Z)/18:3(6Z,9Z,12Z))  (cytosol)
   Genes: PHATRDRAFT_49702

669. Phospholipid: diacylglycerol acyltransferase (16:1(9Z)/20:5(5Z,8Z,11Z,14Z,17Z)/18:3(6Z,9Z,12Z))
   1,2-Diacyl-sn-glycerol(16:1(9Z)/20:5(5Z,8Z,11Z,14Z,17Z)) + Phosphatidylethanolamine(16:0/18:3(6Z,9Z,12Z)) -> 1-Acyl-sn-glycero-3-phosphoethanolamine (n-C16:0) + Triacylglycerol (16:1(9Z)/20:5(5Z,8Z,11Z,14Z,17Z)/18:3(6Z,9Z,12Z))  (cytosol)
   Genes: PHATRDRAFT_49702

670. Phospholipid: diacylglycerol acyltransferase (16:1(9Z)/14:0/16:1(9Z))
   1,2-Diacyl-sn-glycerol(16:1(9Z)/14:0) + Phosphatidylcholine(14:0/16:1(9Z)) -> 1-14:0-2-lysophosphatidylcholine + Triacylglycerol (16:1(9Z)/14:0/16:1(9Z))  (cytosol)
   Genes: PHATRDRAFT_49702

671. Phospholipid: diacylglycerol acyltransferase (16:1(9Z)/14:0/16:1(9Z))
   1,2-Diacyl-sn-glycerol(16:1(9Z)/14:0) + Phosphatidylcholine(16:0/16:1(9Z)) -> 1-16:0-2-lysophosphatidylcholine + Triacylglycerol (16:1(9Z)/14:0/16:1(9Z))  (cytosol)
   Genes: PHATRDRAFT_49702

672. Phospholipid: diacylglycerol acyltransferase (16:1(9Z)/14:0/16:1(9Z))
   1,2-Diacyl-sn-glycerol(16:1(9Z)/14:0) + Phosphatidylcholine(16:1(9Z)/16:1(9Z)) -> 1-16:1(9Z)-2-lysophosphatidylcholine + Triacylglycerol (16:1(9Z)/14:0/16:1(9Z))  (cytosol)
   Genes: PHATRDRAFT_49702

673. Phospholipid: diacylglycerol acyltransferase (16:1(9Z)/14:0/16:1(9Z))
   1,2-Diacyl-sn-glycerol(16:1(9Z)/14:0) + Phosphatidylcholine(18:0/16:1(9Z)) -> 1-18:0-2-lysophosphatidylcholine + Triacylglycerol (16:1(9Z)/14:0/16:1(9Z))  (cytosol)
   Genes: PHATRDRAFT_49702

674. Phospholipid: diacylglycerol acyltransferase (16:1(9Z)/14:0/16:1(9Z))
   1,2-Diacyl-sn-glycerol(16:1(9Z)/14:0) + Phosphatidylcholine(18:1(9Z)/16:1(9Z)) -> 1-18:1(9Z)-2-lysophosphatidylcholine + Triacylglycerol (16:1(9Z)/14:0/16:1(9Z))  (cytosol)
   Genes: PHATRDRAFT_49702

675. Phospholipid: diacylglycerol acyltransferase (16:1(9Z)/14:0/16:1(9Z))
   1,2-Diacyl-sn-glycerol(16:1(9Z)/14:0) + Phosphatidylcholine(20:5(5Z,8Z,11Z,14Z,17Z)/16:1(9Z)) -> 1-20:5(5Z,8Z,11Z,14Z,17Z)-2-lysophosphatidylcholine + Triacylglycerol (16:1(9Z)/14:0/16:1(9Z))  (cytosol)
   Genes: PHATRDRAFT_49702

676. Phospholipid: diacylglycerol acyltransferase (16:1(9Z)/14:0/16:1(9Z))
   1,2-Diacyl-sn-glycerol(16:1(9Z)/14:0) + Phosphatidylcholine(22:6(4Z,7Z,10Z,13Z,16Z,19Z)/16:1(9Z)) -> 1-22:6(4Z,7Z,10Z,13Z,16Z,19Z)-2-lysophosphatidylcholine + Triacylglycerol (16:1(9Z)/14:0/16:1(9Z))  (cytosol)
   Genes: PHATRDRAFT_49702

677. Phospholipid: diacylglycerol acyltransferase (16:1(9Z)/20:5(5Z,8Z,11Z,14Z,17Z)/18:3(6Z,9Z,12Z))
   1,2-Diacyl-sn-glycerol(16:1(9Z)/20:5(5Z,8Z,11Z,14Z,17Z)) + Phosphatidylethanolamine(16:1(9Z)/18:3(6Z,9Z,12Z)) -> 1-Acyl-sn-glycero-3-phosphoethanolamine (n-C16:1) + Triacylglycerol (16:1(9Z)/20:5(5Z,8Z,11Z,14Z,17Z)/18:3(6Z,9Z,12Z))  (cytosol)
   Genes: PHATRDRAFT_49702

678. Phospholipid: diacylglycerol acyltransferase (16:1(9Z)/20:5(5Z,8Z,11Z,14Z,17Z)/18:3(6Z,9Z,12Z))
   1,2-Diacyl-sn-glycerol(16:1(9Z)/20:5(5Z,8Z,11Z,14Z,17Z)) + Phosphatidylethanolamine(18:0/18:3(6Z,9Z,12Z)) -> 1-Acyl-sn-glycero-3-phosphoethanolamine (n-C18:0) + Triacylglycerol (16:1(9Z)/20:5(5Z,8Z,11Z,14Z,17Z)/18:3(6Z,9Z,12Z))  (cytosol)
   Genes: PHATRDRAFT_49702

679. Phospholipid: diacylglycerol acyltransferase (16:1(9Z)/20:5(5Z,8Z,11Z,14Z,17Z)/18:3(6Z,9Z,12Z))
   1,2-Diacyl-sn-glycerol(16:1(9Z)/20:5(5Z,8Z,11Z,14Z,17Z)) + Phosphatidylethanolamine(18:2(9Z,12Z)/18:3(6Z,9Z,12Z)) -> 1-18:2(9Z,12Z)-2-lysophosphatidylethanolamine + Triacylglycerol (16:1(9Z)/20:5(5Z,8Z,11Z,14Z,17Z)/18:3(6Z,9Z,12Z))  (cytosol)
   Genes: PHATRDRAFT_49702

680. Phospholipid: diacylglycerol acyltransferase (16:1(9Z)/20:5(5Z,8Z,11Z,14Z,17Z)/18:3(6Z,9Z,12Z))
   1,2-Diacyl-sn-glycerol(16:1(9Z)/20:5(5Z,8Z,11Z,14Z,17Z)) + Phosphatidylethanolamine(18:1(9Z)/18:3(6Z,9Z,12Z)) -> 1-Acyl-sn-glycero-3-phosphoethanolamine (n-C18:1) + Triacylglycerol (16:1(9Z)/20:5(5Z,8Z,11Z,14Z,17Z)/18:3(6Z,9Z,12Z))  (cytosol)
   Genes: PHATRDRAFT_49702

681. Phospholipid: diacylglycerol acyltransferase (16:1(9Z)/20:5(5Z,8Z,11Z,14Z,17Z)/18:3(6Z,9Z,12Z))
   1,2-Diacyl-sn-glycerol(16:1(9Z)/20:5(5Z,8Z,11Z,14Z,17Z)) + Phosphatidylethanolamine(20:5(5Z,8Z,11Z,14Z,17Z)/18:3(6Z,9Z,12Z)) -> 1-20:5(5Z,8Z,11Z,14Z,17Z)-2-lysophosphatidylethanolamine + Triacylglycerol (16:1(9Z)/20:5(5Z,8Z,11Z,14Z,17Z)/18:3(6Z,9Z,12Z))  (cytosol)
   Genes: PHATRDRAFT_49702

682. Phospholipid: diacylglycerol acyltransferase (16:1(9Z)/14:0/16:1(9Z))
   1,2-Diacyl-sn-glycerol(16:1(9Z)/14:0) + Phosphatidylcholine(18:2(9Z,12Z)/16:1(9Z)) -> 1-18:2(9Z,12Z)-2-lysophosphatidylcholine + Triacylglycerol (16:1(9Z)/14:0/16:1(9Z))  (cytosol)
   Genes: PHATRDRAFT_49702

683. Phospholipid: diacylglycerol acyltransferase (16:1(9Z)/14:0/16:1(9Z))
   1,2-Diacyl-sn-glycerol(16:1(9Z)/14:0) + Phosphatidylethanolamine(14:0/16:1(9Z)) -> 1-Acyl-sn-glycero-3-phosphoethanolamine (n-C14:0) + Triacylglycerol (16:1(9Z)/14:0/16:1(9Z))  (cytosol)
   Genes: PHATRDRAFT_49702

684. Phospholipid: diacylglycerol acyltransferase (16:1(9Z)/14:0/16:1(9Z))
   1,2-Diacyl-sn-glycerol(16:1(9Z)/14:0) + Phosphatidylethanolamine(16:0/16:1(9Z)) -> 1-Acyl-sn-glycero-3-phosphoethanolamine (n-C16:0) + Triacylglycerol (16:1(9Z)/14:0/16:1(9Z))  (cytosol)
   Genes: PHATRDRAFT_49702

685. Phospholipid: diacylglycerol acyltransferase (16:1(9Z)/20:5(5Z,8Z,11Z,14Z,17Z)/18:3(6Z,9Z,12Z))
   1,2-Diacyl-sn-glycerol(16:1(9Z)/20:5(5Z,8Z,11Z,14Z,17Z)) + Phosphatidylethanolamine(22:6(4Z,7Z,10Z,13Z,16Z,19Z)/18:3(6Z,9Z,12Z)) -> 1-22:6(4Z,7Z,10Z,13Z,16Z,19Z)-2-lysophosphatidylethanolamine + Triacylglycerol (16:1(9Z)/20:5(5Z,8Z,11Z,14Z,17Z)/18:3(6Z,9Z,12Z))  (cytosol)
   Genes: PHATRDRAFT_49702

686. Phospholipid: diacylglycerol acyltransferase (16:1(9Z)/20:5(5Z,8Z,11Z,14Z,17Z)/20:4(5Z,8Z,11Z,14Z))
   1,2-Diacyl-sn-glycerol(16:1(9Z)/20:5(5Z,8Z,11Z,14Z,17Z)) + Phosphatidylcholine(14:0/20:4(5Z,8Z,11Z,14Z)) -> 1-14:0-2-lysophosphatidylcholine + Triacylglycerol (16:1(9Z)/20:5(5Z,8Z,11Z,14Z,17Z)/20:4(5Z,8Z,11Z,14Z))  (cytosol)
   Genes: PHATRDRAFT_49702

687. Phospholipid: diacylglycerol acyltransferase (16:1(9Z)/14:0/16:1(9Z))
   1,2-Diacyl-sn-glycerol(16:1(9Z)/14:0) + Phosphatidylethanolamine (dihexadec-9enoyl, n-C16:1) -> 1-Acyl-sn-glycero-3-phosphoethanolamine (n-C16:1) + Triacylglycerol (16:1(9Z)/14:0/16:1(9Z))  (cytosol)
   Genes: PHATRDRAFT_49702

688. Phospholipid: diacylglycerol acyltransferase (22:6(4Z,7Z,10Z,13Z,16Z,19Z)/20:5(5Z,8Z,11Z,14Z,17Z)/22:6(4Z,7Z,10Z,13Z,16Z,19Z))
   1,2-Diacyl-sn-glycerol(22:6(4Z,7Z,10Z,13Z,16Z,19Z)/20:5(5Z,8Z,11Z,14Z,17Z)) + Phosphatidylcholine(16:1(9Z)/22:6(4Z,7Z,10Z,13Z,16Z,19Z)) -> 1-16:1(9Z)-2-lysophosphatidylcholine + Triacylglycerol (22:6(4Z,7Z,10Z,13Z,16Z,19Z)/20:5(5Z,8Z,11Z,14Z,17Z)/22:6(4Z,7Z,10Z,13Z,16Z,19Z))  (cytosol)
   Genes: PHATRDRAFT_49702

689. Phospholipid: diacylglycerol acyltransferase (16:1(9Z)/14:0/16:1(9Z))
   1,2-Diacyl-sn-glycerol(16:1(9Z)/14:0) + Phosphatidylethanolamine(18:0/16:1(9Z)) -> 1-Acyl-sn-glycero-3-phosphoethanolamine (n-C18:0) + Triacylglycerol (16:1(9Z)/14:0/16:1(9Z))  (cytosol)
   Genes: PHATRDRAFT_49702

690. Phospholipid: diacylglycerol acyltransferase (16:1(9Z)/14:0/16:1(9Z))
   1,2-Diacyl-sn-glycerol(16:1(9Z)/14:0) + Phosphatidylethanolamine(18:1(9Z)/16:1(9Z)) -> 1-Acyl-sn-glycero-3-phosphoethanolamine (n-C18:1) + Triacylglycerol (16:1(9Z)/14:0/16:1(9Z))  (cytosol)
   Genes: PHATRDRAFT_49702

691. Phospholipid: diacylglycerol acyltransferase (16:1(9Z)/20:5(5Z,8Z,11Z,14Z,17Z)/20:4(5Z,8Z,11Z,14Z))
   1,2-Diacyl-sn-glycerol(16:1(9Z)/20:5(5Z,8Z,11Z,14Z,17Z)) + Phosphatidylcholine(16:0/20:4(5Z,8Z,11Z,14Z)) -> 1-16:0-2-lysophosphatidylcholine + Triacylglycerol (16:1(9Z)/20:5(5Z,8Z,11Z,14Z,17Z)/20:4(5Z,8Z,11Z,14Z))  (cytosol)
   Genes: PHATRDRAFT_49702

692. Phospholipid: diacylglycerol acyltransferase (16:1(9Z)/20:5(5Z,8Z,11Z,14Z,17Z)/20:4(5Z,8Z,11Z,14Z))
   1,2-Diacyl-sn-glycerol(16:1(9Z)/20:5(5Z,8Z,11Z,14Z,17Z)) + Phosphatidylcholine(16:1(9Z)/20:4(5Z,8Z,11Z,14Z)) -> 1-16:1(9Z)-2-lysophosphatidylcholine + Triacylglycerol (16:1(9Z)/20:5(5Z,8Z,11Z,14Z,17Z)/20:4(5Z,8Z,11Z,14Z))  (cytosol)
   Genes: PHATRDRAFT_49702

693. Phospholipid: diacylglycerol acyltransferase (16:1(9Z)/20:5(5Z,8Z,11Z,14Z,17Z)/20:4(5Z,8Z,11Z,14Z))
   1,2-Diacyl-sn-glycerol(16:1(9Z)/20:5(5Z,8Z,11Z,14Z,17Z)) + Phosphatidylcholine(18:0/20:4(5Z,8Z,11Z,14Z)) -> 1-18:0-2-lysophosphatidylcholine + Triacylglycerol (16:1(9Z)/20:5(5Z,8Z,11Z,14Z,17Z)/20:4(5Z,8Z,11Z,14Z))  (cytosol)
   Genes: PHATRDRAFT_49702

694. Phospholipid: diacylglycerol acyltransferase (22:6(4Z,7Z,10Z,13Z,16Z,19Z)/20:5(5Z,8Z,11Z,14Z,17Z)/22:6(4Z,7Z,10Z,13Z,16Z,19Z))
   1,2-Diacyl-sn-glycerol(22:6(4Z,7Z,10Z,13Z,16Z,19Z)/20:5(5Z,8Z,11Z,14Z,17Z)) + Phosphatidylcholine(18:0/22:6(4Z,7Z,10Z,13Z,16Z,19Z)) -> 1-18:0-2-lysophosphatidylcholine + Triacylglycerol (22:6(4Z,7Z,10Z,13Z,16Z,19Z)/20:5(5Z,8Z,11Z,14Z,17Z)/22:6(4Z,7Z,10Z,13Z,16Z,19Z))  (cytosol)
   Genes: PHATRDRAFT_49702

695. Phospholipid: diacylglycerol acyltransferase (16:1(9Z)/20:5(5Z,8Z,11Z,14Z,17Z)/20:4(5Z,8Z,11Z,14Z))
   1,2-Diacyl-sn-glycerol(16:1(9Z)/20:5(5Z,8Z,11Z,14Z,17Z)) + Phosphatidylcholine(18:2(9Z,12Z)/20:4(5Z,8Z,11Z,14Z)) -> 1-18:2(9Z,12Z)-2-lysophosphatidylcholine + Triacylglycerol (16:1(9Z)/20:5(5Z,8Z,11Z,14Z,17Z)/20:4(5Z,8Z,11Z,14Z))  (cytosol)
   Genes: PHATRDRAFT_49702

696. Phospholipid: diacylglycerol acyltransferase (16:1(9Z)/20:5(5Z,8Z,11Z,14Z,17Z)/20:4(5Z,8Z,11Z,14Z))
   1,2-Diacyl-sn-glycerol(16:1(9Z)/20:5(5Z,8Z,11Z,14Z,17Z)) + Phosphatidylcholine(18:1(9Z)/20:4(5Z,8Z,11Z,14Z)) -> 1-18:1(9Z)-2-lysophosphatidylcholine + Triacylglycerol (16:1(9Z)/20:5(5Z,8Z,11Z,14Z,17Z)/20:4(5Z,8Z,11Z,14Z))  (cytosol)
   Genes: PHATRDRAFT_49702

697. Phospholipid: diacylglycerol acyltransferase (16:1(9Z)/20:5(5Z,8Z,11Z,14Z,17Z)/20:4(5Z,8Z,11Z,14Z))
   1,2-Diacyl-sn-glycerol(16:1(9Z)/20:5(5Z,8Z,11Z,14Z,17Z)) + Phosphatidylcholine(20:5(5Z,8Z,11Z,14Z,17Z)/20:4(5Z,8Z,11Z,14Z)) -> 1-20:5(5Z,8Z,11Z,14Z,17Z)-2-lysophosphatidylcholine + Triacylglycerol (16:1(9Z)/20:5(5Z,8Z,11Z,14Z,17Z)/20:4(5Z,8Z,11Z,14Z))  (cytosol)
   Genes: PHATRDRAFT_49702

698. Phospholipid: diacylglycerol acyltransferase (16:1(9Z)/20:5(5Z,8Z,11Z,14Z,17Z)/20:4(5Z,8Z,11Z,14Z))
   1,2-Diacyl-sn-glycerol(16:1(9Z)/20:5(5Z,8Z,11Z,14Z,17Z)) + Phosphatidylcholine(22:6(4Z,7Z,10Z,13Z,16Z,19Z)/20:4(5Z,8Z,11Z,14Z)) -> 1-22:6(4Z,7Z,10Z,13Z,16Z,19Z)-2-lysophosphatidylcholine + Triacylglycerol (16:1(9Z)/20:5(5Z,8Z,11Z,14Z,17Z)/20:4(5Z,8Z,11Z,14Z))  (cytosol)
   Genes: PHATRDRAFT_49702

699. Phospholipid: diacylglycerol acyltransferase (16:1(9Z)/20:5(5Z,8Z,11Z,14Z,17Z)/20:4(5Z,8Z,11Z,14Z))
   1,2-Diacyl-sn-glycerol(16:1(9Z)/20:5(5Z,8Z,11Z,14Z,17Z)) + Phosphatidylethanolamine(14:0/20:4(5Z,8Z,11Z,14Z)) -> 1-Acyl-sn-glycero-3-phosphoethanolamine (n-C14:0) + Triacylglycerol (16:1(9Z)/20:5(5Z,8Z,11Z,14Z,17Z)/20:4(5Z,8Z,11Z,14Z))  (cytosol)
   Genes: PHATRDRAFT_49702

700. Phospholipid: diacylglycerol acyltransferase (16:1(9Z)/20:5(5Z,8Z,11Z,14Z,17Z)/20:4(5Z,8Z,11Z,14Z))
   1,2-Diacyl-sn-glycerol(16:1(9Z)/20:5(5Z,8Z,11Z,14Z,17Z)) + Phosphatidylethanolamine(16:0/20:4(5Z,8Z,11Z,14Z)) -> 1-Acyl-sn-glycero-3-phosphoethanolamine (n-C16:0) + Triacylglycerol (16:1(9Z)/20:5(5Z,8Z,11Z,14Z,17Z)/20:4(5Z,8Z,11Z,14Z))  (cytosol)
   Genes: PHATRDRAFT_49702

701. Phospholipid: diacylglycerol acyltransferase (16:1(9Z)/20:5(5Z,8Z,11Z,14Z,17Z)/20:4(5Z,8Z,11Z,14Z))
   1,2-Diacyl-sn-glycerol(16:1(9Z)/20:5(5Z,8Z,11Z,14Z,17Z)) + Phosphatidylethanolamine(16:1(9Z)/20:4(5Z,8Z,11Z,14Z)) -> 1-Acyl-sn-glycero-3-phosphoethanolamine (n-C16:1) + Triacylglycerol (16:1(9Z)/20:5(5Z,8Z,11Z,14Z,17Z)/20:4(5Z,8Z,11Z,14Z))  (cytosol)
   Genes: PHATRDRAFT_49702

702. Phospholipid: diacylglycerol acyltransferase (16:1(9Z)/20:5(5Z,8Z,11Z,14Z,17Z)/18:2(9Z,12Z))
   1,2-Diacyl-sn-glycerol(16:1(9Z)/20:5(5Z,8Z,11Z,14Z,17Z)) + Phosphatidylethanolamine(16:1(9Z)/18:2(9Z,12Z)) -> 1-Acyl-sn-glycero-3-phosphoethanolamine (n-C16:1) + Triacylglycerol (16:1(9Z)/20:5(5Z,8Z,11Z,14Z,17Z)/18:2(9Z,12Z))  (cytosol)
   Genes: PHATRDRAFT_49702

703. Phospholipid: diacylglycerol acyltransferase (16:1(9Z)/20:5(5Z,8Z,11Z,14Z,17Z)/18:2(9Z,12Z))
   1,2-Diacyl-sn-glycerol(16:1(9Z)/20:5(5Z,8Z,11Z,14Z,17Z)) + Phosphatidylethanolamine(18:0/18:2(9Z,12Z)) -> 1-Acyl-sn-glycero-3-phosphoethanolamine (n-C18:0) + Triacylglycerol (16:1(9Z)/20:5(5Z,8Z,11Z,14Z,17Z)/18:2(9Z,12Z))  (cytosol)
   Genes: PHATRDRAFT_49702

704. Phospholipid: diacylglycerol acyltransferase (16:1(9Z)/20:5(5Z,8Z,11Z,14Z,17Z)/18:2(9Z,12Z))
   1,2-Diacyl-sn-glycerol(16:1(9Z)/20:5(5Z,8Z,11Z,14Z,17Z)) + Phosphatidylethanolamine(18:2(9Z,12Z)/18:2(9Z,12Z)) -> 1-18:2(9Z,12Z)-2-lysophosphatidylethanolamine + Triacylglycerol (16:1(9Z)/20:5(5Z,8Z,11Z,14Z,17Z)/18:2(9Z,12Z))  (cytosol)
   Genes: PHATRDRAFT_49702

705. Phospholipid: diacylglycerol acyltransferase (16:1(9Z)/20:5(5Z,8Z,11Z,14Z,17Z)/18:2(9Z,12Z))
   1,2-Diacyl-sn-glycerol(16:1(9Z)/20:5(5Z,8Z,11Z,14Z,17Z)) + Phosphatidylethanolamine(18:1(9Z)/18:2(9Z,12Z)) -> 1-Acyl-sn-glycero-3-phosphoethanolamine (n-C18:1) + Triacylglycerol (16:1(9Z)/20:5(5Z,8Z,11Z,14Z,17Z)/18:2(9Z,12Z))  (cytosol)
   Genes: PHATRDRAFT_49702

706. Phospholipid: diacylglycerol acyltransferase (16:1(9Z)/20:5(5Z,8Z,11Z,14Z,17Z)/18:2(9Z,12Z))
   1,2-Diacyl-sn-glycerol(16:1(9Z)/20:5(5Z,8Z,11Z,14Z,17Z)) + Phosphatidylethanolamine(20:5(5Z,8Z,11Z,14Z,17Z)/18:2(9Z,12Z)) -> 1-20:5(5Z,8Z,11Z,14Z,17Z)-2-lysophosphatidylethanolamine + Triacylglycerol (16:1(9Z)/20:5(5Z,8Z,11Z,14Z,17Z)/18:2(9Z,12Z))  (cytosol)
   Genes: PHATRDRAFT_49702

707. Phospholipid: diacylglycerol acyltransferase (16:1(9Z)/20:5(5Z,8Z,11Z,14Z,17Z)/18:2(9Z,12Z))
   1,2-Diacyl-sn-glycerol(16:1(9Z)/20:5(5Z,8Z,11Z,14Z,17Z)) + Phosphatidylethanolamine(22:6(4Z,7Z,10Z,13Z,16Z,19Z)/18:2(9Z,12Z)) -> 1-22:6(4Z,7Z,10Z,13Z,16Z,19Z)-2-lysophosphatidylethanolamine + Triacylglycerol (16:1(9Z)/20:5(5Z,8Z,11Z,14Z,17Z)/18:2(9Z,12Z))  (cytosol)
   Genes: PHATRDRAFT_49702

708. Phospholipid: diacylglycerol acyltransferase (16:1(9Z)/20:5(5Z,8Z,11Z,14Z,17Z)/20:4(5Z,8Z,11Z,14Z))
   1,2-Diacyl-sn-glycerol(16:1(9Z)/20:5(5Z,8Z,11Z,14Z,17Z)) + Phosphatidylethanolamine(18:0/20:4(5Z,8Z,11Z,14Z)) -> 1-Acyl-sn-glycero-3-phosphoethanolamine (n-C18:0) + Triacylglycerol (16:1(9Z)/20:5(5Z,8Z,11Z,14Z,17Z)/20:4(5Z,8Z,11Z,14Z))  (cytosol)
   Genes: PHATRDRAFT_49702

709. Phospholipid: diacylglycerol acyltransferase (16:1(9Z)/20:5(5Z,8Z,11Z,14Z,17Z)/20:4(5Z,8Z,11Z,14Z))
   1,2-Diacyl-sn-glycerol(16:1(9Z)/20:5(5Z,8Z,11Z,14Z,17Z)) + Phosphatidylethanolamine(18:2(9Z,12Z)/20:4(5Z,8Z,11Z,14Z)) -> 1-18:2(9Z,12Z)-2-lysophosphatidylethanolamine + Triacylglycerol (16:1(9Z)/20:5(5Z,8Z,11Z,14Z,17Z)/20:4(5Z,8Z,11Z,14Z))  (cytosol)
   Genes: PHATRDRAFT_49702

710. Phospholipid: diacylglycerol acyltransferase (22:6(4Z,7Z,10Z,13Z,16Z,19Z)/20:5(5Z,8Z,11Z,14Z,17Z)/22:6(4Z,7Z,10Z,13Z,16Z,19Z))
   1,2-Diacyl-sn-glycerol(22:6(4Z,7Z,10Z,13Z,16Z,19Z)/20:5(5Z,8Z,11Z,14Z,17Z)) + Phosphatidylcholine(18:1(9Z)/22:6(4Z,7Z,10Z,13Z,16Z,19Z)) -> 1-18:1(9Z)-2-lysophosphatidylcholine + Triacylglycerol (22:6(4Z,7Z,10Z,13Z,16Z,19Z)/20:5(5Z,8Z,11Z,14Z,17Z)/22:6(4Z,7Z,10Z,13Z,16Z,19Z))  (cytosol)
   Genes: PHATRDRAFT_49702

711. Phospholipid: diacylglycerol acyltransferase (16:1(9Z)/20:5(5Z,8Z,11Z,14Z,17Z)/20:4(5Z,8Z,11Z,14Z))
   1,2-Diacyl-sn-glycerol(16:1(9Z)/20:5(5Z,8Z,11Z,14Z,17Z)) + Phosphatidylethanolamine(18:1(9Z)/20:4(5Z,8Z,11Z,14Z)) -> 1-Acyl-sn-glycero-3-phosphoethanolamine (n-C18:1) + Triacylglycerol (16:1(9Z)/20:5(5Z,8Z,11Z,14Z,17Z)/20:4(5Z,8Z,11Z,14Z))  (cytosol)
   Genes: PHATRDRAFT_49702

712. Phospholipid: diacylglycerol acyltransferase (16:1(9Z)/20:5(5Z,8Z,11Z,14Z,17Z)/20:4(5Z,8Z,11Z,14Z))
   1,2-Diacyl-sn-glycerol(16:1(9Z)/20:5(5Z,8Z,11Z,14Z,17Z)) + Phosphatidylethanolamine(20:5(5Z,8Z,11Z,14Z,17Z)/20:4(5Z,8Z,11Z,14Z)) -> 1-20:5(5Z,8Z,11Z,14Z,17Z)-2-lysophosphatidylethanolamine + Triacylglycerol (16:1(9Z)/20:5(5Z,8Z,11Z,14Z,17Z)/20:4(5Z,8Z,11Z,14Z))  (cytosol)
   Genes: PHATRDRAFT_49702

713. Phospholipid: diacylglycerol acyltransferase (16:1(9Z)/20:5(5Z,8Z,11Z,14Z,17Z)/18:1(9Z))
   1,2-Diacyl-sn-glycerol(16:1(9Z)/20:5(5Z,8Z,11Z,14Z,17Z)) + Phosphatidylcholine(14:0/18:1(9Z)) -> 1-14:0-2-lysophosphatidylcholine + Triacylglycerol (16:1(9Z)/20:5(5Z,8Z,11Z,14Z,17Z)/18:1(9Z))  (cytosol)
   Genes: PHATRDRAFT_49702

714. Phospholipid: diacylglycerol acyltransferase (16:1(9Z)/20:5(5Z,8Z,11Z,14Z,17Z)/18:1(9Z))
   1,2-Diacyl-sn-glycerol(16:1(9Z)/20:5(5Z,8Z,11Z,14Z,17Z)) + Phosphatidylcholine(16:0/18:1(9Z)) -> 1-16:0-2-lysophosphatidylcholine + Triacylglycerol (16:1(9Z)/20:5(5Z,8Z,11Z,14Z,17Z)/18:1(9Z))  (cytosol)
   Genes: PHATRDRAFT_49702

715. Phospholipid: diacylglycerol acyltransferase (16:1(9Z)/20:5(5Z,8Z,11Z,14Z,17Z)/18:1(9Z))
   1,2-Diacyl-sn-glycerol(16:1(9Z)/20:5(5Z,8Z,11Z,14Z,17Z)) + Phosphatidylcholine(16:1(9Z)/18:1(9Z)) -> 1-16:1(9Z)-2-lysophosphatidylcholine + Triacylglycerol (16:1(9Z)/20:5(5Z,8Z,11Z,14Z,17Z)/18:1(9Z))  (cytosol)
   Genes: PHATRDRAFT_49702

716. Phospholipid: diacylglycerol acyltransferase (16:1(9Z)/20:5(5Z,8Z,11Z,14Z,17Z)/18:1(9Z))
   1,2-Diacyl-sn-glycerol(16:1(9Z)/20:5(5Z,8Z,11Z,14Z,17Z)) + Phosphatidylcholine(18:0/18:1(9Z)) -> 1-18:0-2-lysophosphatidylcholine + Triacylglycerol (16:1(9Z)/20:5(5Z,8Z,11Z,14Z,17Z)/18:1(9Z))  (cytosol)
   Genes: PHATRDRAFT_49702

717. Phospholipid: diacylglycerol acyltransferase (16:1(9Z)/20:5(5Z,8Z,11Z,14Z,17Z)/20:4(5Z,8Z,11Z,14Z))
   1,2-Diacyl-sn-glycerol(16:1(9Z)/20:5(5Z,8Z,11Z,14Z,17Z)) + Phosphatidylethanolamine(22:6(4Z,7Z,10Z,13Z,16Z,19Z)/20:4(5Z,8Z,11Z,14Z)) -> 1-22:6(4Z,7Z,10Z,13Z,16Z,19Z)-2-lysophosphatidylethanolamine + Triacylglycerol (16:1(9Z)/20:5(5Z,8Z,11Z,14Z,17Z)/20:4(5Z,8Z,11Z,14Z))  (cytosol)
   Genes: PHATRDRAFT_49702

718. Phospholipid: diacylglycerol acyltransferase (16:1(9Z)/20:5(5Z,8Z,11Z,14Z,17Z)/18:1(9Z))
   1,2-Diacyl-sn-glycerol(16:1(9Z)/20:5(5Z,8Z,11Z,14Z,17Z)) + Phosphatidylcholine(18:1(9Z)/18:1(9Z)) -> 1-18:1(9Z)-2-lysophosphatidylcholine + Triacylglycerol (16:1(9Z)/20:5(5Z,8Z,11Z,14Z,17Z)/18:1(9Z))  (cytosol)
   Genes: PHATRDRAFT_49702

719. Phospholipid: diacylglycerol acyltransferase (16:1(9Z)/20:5(5Z,8Z,11Z,14Z,17Z)/22:6(4Z,7Z,10Z,13Z,16Z,19Z))
   1,2-Diacyl-sn-glycerol(16:1(9Z)/20:5(5Z,8Z,11Z,14Z,17Z)) + Phosphatidylcholine(14:0/22:6(4Z,7Z,10Z,13Z,16Z,19Z)) -> 1-14:0-2-lysophosphatidylcholine + Triacylglycerol (16:1(9Z)/20:5(5Z,8Z,11Z,14Z,17Z)/22:6(4Z,7Z,10Z,13Z,16Z,19Z))  (cytosol)
   Genes: PHATRDRAFT_49702

720. Phospholipid: diacylglycerol acyltransferase (16:1(9Z)/20:5(5Z,8Z,11Z,14Z,17Z)/22:6(4Z,7Z,10Z,13Z,16Z,19Z))
   1,2-Diacyl-sn-glycerol(16:1(9Z)/20:5(5Z,8Z,11Z,14Z,17Z)) + Phosphatidylcholine(16:0/22:6(4Z,7Z,10Z,13Z,16Z,19Z)) -> 1-16:0-2-lysophosphatidylcholine + Triacylglycerol (16:1(9Z)/20:5(5Z,8Z,11Z,14Z,17Z)/22:6(4Z,7Z,10Z,13Z,16Z,19Z))  (cytosol)
   Genes: PHATRDRAFT_49702

721. Phospholipid: diacylglycerol acyltransferase (16:1(9Z)/20:5(5Z,8Z,11Z,14Z,17Z)/22:6(4Z,7Z,10Z,13Z,16Z,19Z))
   1,2-Diacyl-sn-glycerol(16:1(9Z)/20:5(5Z,8Z,11Z,14Z,17Z)) + Phosphatidylcholine(16:1(9Z)/22:6(4Z,7Z,10Z,13Z,16Z,19Z)) -> 1-16:1(9Z)-2-lysophosphatidylcholine + Triacylglycerol (16:1(9Z)/20:5(5Z,8Z,11Z,14Z,17Z)/22:6(4Z,7Z,10Z,13Z,16Z,19Z))  (cytosol)
   Genes: PHATRDRAFT_49702

722. Phospholipid: diacylglycerol acyltransferase (16:1(9Z)/20:5(5Z,8Z,11Z,14Z,17Z)/18:1(9Z))
   1,2-Diacyl-sn-glycerol(16:1(9Z)/20:5(5Z,8Z,11Z,14Z,17Z)) + Phosphatidylcholine(20:5(5Z,8Z,11Z,14Z,17Z)/18:1(9Z)) -> 1-20:5(5Z,8Z,11Z,14Z,17Z)-2-lysophosphatidylcholine + Triacylglycerol (16:1(9Z)/20:5(5Z,8Z,11Z,14Z,17Z)/18:1(9Z))  (cytosol)
   Genes: PHATRDRAFT_49702

723. Phospholipid: diacylglycerol acyltransferase (16:1(9Z)/20:5(5Z,8Z,11Z,14Z,17Z)/18:1(9Z))
   1,2-Diacyl-sn-glycerol(16:1(9Z)/20:5(5Z,8Z,11Z,14Z,17Z)) + Phosphatidylcholine(22:6(4Z,7Z,10Z,13Z,16Z,19Z)/18:1(9Z)) -> 1-22:6(4Z,7Z,10Z,13Z,16Z,19Z)-2-lysophosphatidylcholine + Triacylglycerol (16:1(9Z)/20:5(5Z,8Z,11Z,14Z,17Z)/18:1(9Z))  (cytosol)
   Genes: PHATRDRAFT_49702

724. Phospholipid: diacylglycerol acyltransferase (16:1(9Z)/20:5(5Z,8Z,11Z,14Z,17Z)/18:1(9Z))
   1,2-Diacyl-sn-glycerol(16:1(9Z)/20:5(5Z,8Z,11Z,14Z,17Z)) + Phosphatidylcholine(18:2(9Z,12Z)/18:1(9Z)) -> 1-18:2(9Z,12Z)-2-lysophosphatidylcholine + Triacylglycerol (16:1(9Z)/20:5(5Z,8Z,11Z,14Z,17Z)/18:1(9Z))  (cytosol)
   Genes: PHATRDRAFT_49702

725. Phospholipid: diacylglycerol acyltransferase (16:1(9Z)/20:5(5Z,8Z,11Z,14Z,17Z)/22:6(4Z,7Z,10Z,13Z,16Z,19Z))
   1,2-Diacyl-sn-glycerol(16:1(9Z)/20:5(5Z,8Z,11Z,14Z,17Z)) + Phosphatidylcholine(18:0/22:6(4Z,7Z,10Z,13Z,16Z,19Z)) -> 1-18:0-2-lysophosphatidylcholine + Triacylglycerol (16:1(9Z)/20:5(5Z,8Z,11Z,14Z,17Z)/22:6(4Z,7Z,10Z,13Z,16Z,19Z))  (cytosol)
   Genes: PHATRDRAFT_49702

726. Phospholipid: diacylglycerol acyltransferase (16:1(9Z)/20:5(5Z,8Z,11Z,14Z,17Z)/22:6(4Z,7Z,10Z,13Z,16Z,19Z))
   1,2-Diacyl-sn-glycerol(16:1(9Z)/20:5(5Z,8Z,11Z,14Z,17Z)) + Phosphatidylcholine(18:1(9Z)/22:6(4Z,7Z,10Z,13Z,16Z,19Z)) -> 1-18:1(9Z)-2-lysophosphatidylcholine + Triacylglycerol (16:1(9Z)/20:5(5Z,8Z,11Z,14Z,17Z)/22:6(4Z,7Z,10Z,13Z,16Z,19Z))  (cytosol)
   Genes: PHATRDRAFT_49702

727. Phospholipid: diacylglycerol acyltransferase (16:1(9Z)/20:5(5Z,8Z,11Z,14Z,17Z)/18:1(9Z))
   1,2-Diacyl-sn-glycerol(16:1(9Z)/20:5(5Z,8Z,11Z,14Z,17Z)) + Phosphatidylethanolamine(14:0/18:1(9Z)) -> 1-Acyl-sn-glycero-3-phosphoethanolamine (n-C14:0) + Triacylglycerol (16:1(9Z)/20:5(5Z,8Z,11Z,14Z,17Z)/18:1(9Z))  (cytosol)
   Genes: PHATRDRAFT_49702

728. Phospholipid: diacylglycerol acyltransferase (22:6(4Z,7Z,10Z,13Z,16Z,19Z)/20:5(5Z,8Z,11Z,14Z,17Z)/22:6(4Z,7Z,10Z,13Z,16Z,19Z))
   1,2-Diacyl-sn-glycerol(22:6(4Z,7Z,10Z,13Z,16Z,19Z)/20:5(5Z,8Z,11Z,14Z,17Z)) + Phosphatidylcholine(20:5(5Z,8Z,11Z,14Z,17Z)/22:6(4Z,7Z,10Z,13Z,16Z,19Z)) -> 1-20:5(5Z,8Z,11Z,14Z,17Z)-2-lysophosphatidylcholine + Triacylglycerol (22:6(4Z,7Z,10Z,13Z,16Z,19Z)/20:5(5Z,8Z,11Z,14Z,17Z)/22:6(4Z,7Z,10Z,13Z,16Z,19Z))  (cytosol)
   Genes: PHATRDRAFT_49702

729. Phospholipid: diacylglycerol acyltransferase (16:1(9Z)/20:5(5Z,8Z,11Z,14Z,17Z)/18:1(9Z))
   1,2-Diacyl-sn-glycerol(16:1(9Z)/20:5(5Z,8Z,11Z,14Z,17Z)) + Phosphatidylethanolamine(16:0/18:1(9Z)) -> 1-Acyl-sn-glycero-3-phosphoethanolamine (n-C16:0) + Triacylglycerol (16:1(9Z)/20:5(5Z,8Z,11Z,14Z,17Z)/18:1(9Z))  (cytosol)
   Genes: PHATRDRAFT_49702

730. Phospholipid: diacylglycerol acyltransferase (16:1(9Z)/20:5(5Z,8Z,11Z,14Z,17Z)/18:1(9Z))
   1,2-Diacyl-sn-glycerol(16:1(9Z)/20:5(5Z,8Z,11Z,14Z,17Z)) + Phosphatidylethanolamine(16:1(9Z)/18:1(9Z)) -> 1-Acyl-sn-glycero-3-phosphoethanolamine (n-C16:1) + Triacylglycerol (16:1(9Z)/20:5(5Z,8Z,11Z,14Z,17Z)/18:1(9Z))  (cytosol)
   Genes: PHATRDRAFT_49702

731. Phospholipid: diacylglycerol acyltransferase (16:1(9Z)/20:5(5Z,8Z,11Z,14Z,17Z)/18:1(9Z))
   1,2-Diacyl-sn-glycerol(16:1(9Z)/20:5(5Z,8Z,11Z,14Z,17Z)) + Phosphatidylethanolamine (18:0/18:1(9Z)) -> 1-Acyl-sn-glycero-3-phosphoethanolamine (n-C18:0) + Triacylglycerol (16:1(9Z)/20:5(5Z,8Z,11Z,14Z,17Z)/18:1(9Z))  (cytosol)
   Genes: PHATRDRAFT_49702

732. Phospholipid: diacylglycerol acyltransferase (16:1(9Z)/20:5(5Z,8Z,11Z,14Z,17Z)/22:6(4Z,7Z,10Z,13Z,16Z,19Z))
   1,2-Diacyl-sn-glycerol(16:1(9Z)/20:5(5Z,8Z,11Z,14Z,17Z)) + Phosphatidylcholine(20:5(5Z,8Z,11Z,14Z,17Z)/22:6(4Z,7Z,10Z,13Z,16Z,19Z)) -> 1-20:5(5Z,8Z,11Z,14Z,17Z)-2-lysophosphatidylcholine + Triacylglycerol (16:1(9Z)/20:5(5Z,8Z,11Z,14Z,17Z)/22:6(4Z,7Z,10Z,13Z,16Z,19Z))  (cytosol)
   Genes: PHATRDRAFT_49702

733. Phospholipid: diacylglycerol acyltransferase (16:1(9Z)/20:5(5Z,8Z,11Z,14Z,17Z)/22:6(4Z,7Z,10Z,13Z,16Z,19Z))
   1,2-Diacyl-sn-glycerol(16:1(9Z)/20:5(5Z,8Z,11Z,14Z,17Z)) + Phosphatidylcholine(22:6(4Z,7Z,10Z,13Z,16Z,19Z)/22:6(4Z,7Z,10Z,13Z,16Z,19Z)) -> 1-22:6(4Z,7Z,10Z,13Z,16Z,19Z)-2-lysophosphatidylcholine + Triacylglycerol (16:1(9Z)/20:5(5Z,8Z,11Z,14Z,17Z)/22:6(4Z,7Z,10Z,13Z,16Z,19Z))  (cytosol)
   Genes: PHATRDRAFT_49702

734. Phospholipid: diacylglycerol acyltransferase (16:1(9Z)/20:5(5Z,8Z,11Z,14Z,17Z)/22:6(4Z,7Z,10Z,13Z,16Z,19Z))
   1,2-Diacyl-sn-glycerol(16:1(9Z)/20:5(5Z,8Z,11Z,14Z,17Z)) + Phosphatidylcholine(18:2(9Z,12Z)/22:6(4Z,7Z,10Z,13Z,16Z,19Z)) -> 1-18:2(9Z,12Z)-2-lysophosphatidylcholine + Triacylglycerol (16:1(9Z)/20:5(5Z,8Z,11Z,14Z,17Z)/22:6(4Z,7Z,10Z,13Z,16Z,19Z))  (cytosol)
   Genes: PHATRDRAFT_49702

Subsystem: Triacylglycerol biosynthesis